Biosynthesis and signalling functions of central and peripheral nervous system neurosteroids in health and disease
Biosynthesis and signalling functions of central and peripheral nervous system neurosteroids in health and disease. Emyr Lloyd-Evans, et al. Essays Biochem. 2020 Sep;64(3):591-606. PMC7517341, F2

The process is activated by transport of cholesterol into mitochondria by StAR and continues in the endoplasmic reticulum following production of progesterone. Biosynthetic enzymes are denoted in blue, neurosteroids in black and enzymes involved in sulphation in red. Note, synthesis *only reported in astrocytes, **only reported in Purkinje cells, ***only reported in microglia. Abbreviations: AllotetrahydroDOC, allotetrahydrodeoxycorticosterone; DHEAS, dehydroepiandrosterone sulphate; DHT, 5α-dihydrotestosterone; P450c11β, sterol 11β-hydroxylase; P450c21, steroid 21-hydroxylase; PREGS, pregnenolone sulphate; TetrahydroDOC, tetrahydrodeoxycorticosterone.

Text mining of the figure suggests these Homo sapiens genes: STAR, CYP11A1, CYP17A1
